# Surzetoclax (USAN/INN)
KEGG drug D13082

Properties
  Formula: C53H63ClN8O10S
  Exact mass: 1038.4076
  Mol weight: 1039.63

Efficacy
  Antineoplastic, Bcl-2 inhibitor

Targets
  BCL2

Pathways of the targets
  Apoptosis (hsa04210)
  Pathways in cancer (hsa05200)

Class
  Antineoplastic
  DG03337  BCL-2 inhibitor

Classification
  Drug groups > Antineoplastic > DG03337  BCL-2 inhibitor
  Target-based classification of drugs > Not elsewhere classified > Cellular process > Apoptosis > BCL2

Comment
  Treatment of multiple myeloma

Cross-references
  CAS: 2858632-01-4
  PubChem: 507530397
